ATRX-dependent mechanisms in physiology, cancer and human genetic disease
The roles of histone variants in fine-tuning chromatin organization and function. Sara Martire, et al. Nat Rev Mol Cell Biol. ;21(9):522-541. PMC8245300, F5

Aa ∣ α-Thalassaemia mental retardation syndrome X-linked (ATRX) is recruited to heterochromatin regions marked by H3K9me3, where it deposits H3.3 (together with death domain-associated protein (DAXX))and contributes to chromatin compaction by binding to heterochromatin protein 1α (HP1α), promoting its stabilization on chromatin. Ab ∣ ATRX has also DAXX-independent function, whereby it antagonizes deposition of macroH2A1.1 and macroH2A1.2. Ac ∣ These activities are particularly important at telomeres, where ATRX functions to resolve G-quadruplex (G4) DNA during replication and is also important for the maintenance of telomeric heterochromatin (maintenance of high levels of H3K9me3). Ba ∣ ATRX is commonly mutated in cancers that activate a telomerase-independent mechanism of telomere maintenance via the alternative lengthening of telomeres (ALT) pathway. ATRX mutations in cancer are both missense and truncation mutations and are observed along the length of the gene,. These mutations in ATRX can cause loss of function of the protein and lead to the loss of telomeric heterochromatin, replication stress caused by G4 stabilization (see parts Aa and Ac) and subsequent DNA damage at telomeres as well as increased homologous recombination-dependent telomere sister chromatid exchange (T-SCE) downstream of macroH2A1 accumulation (see part Ab). Bb ∣ Large deletions of ATRX around the coding region are associated with in-frame fusion of the protein, which leads to the generation of truncated protein products that are redistributed to sites of active transcription — marked by H3K27ac — and display neomorphic function in activating gene expression. One of the targets of in-frame fusion ATRX is the transcription repressor REST, which on activation leads to repression of genes involved in neuronal differentiation, concomitant activation of neurogenesis programmes and increased cell proliferation. This function was found to be DAXX independent. C ∣ ATRX mutations associated with α-thalassaemia X-linked mental retardation syndrome are generally missense mutations affecting key functional regions of the protein. α-Thalassaemia X-linked mental retardation syndrome-related loss of ATRX activity was linked to increased deposition of macroH2A1 variants (see part Ab) at the α-globin locus, leading to heterochromatinization and silencing of the gene, thereby driving α-thalassaemia pathology. ATRX loss in the brain is linked to increased replicative damage and subsequent cell death, which was attributed to the role of ATRX in supporting replication through G4 (see part Ac). Of note, whether replication stress associated with α-thalassaemia X-linked mental retardation syndrome-causing mutations relies on aberrant H3.3 deposition is not clear. RNAPII RNA polymerase II.

Text mining of the figure suggests these Homo sapiens genes: ATRX, DAXX, MACROH2A1, REST
